Hrc (MGI:MGI:96226)
GO-CAM causal activity model. Organism: Mus musculus.

Annotated activities:
- Hrc has calcium ion sequestering activity [direct assay: PMID 17526652]
- Hrc acts causally upstream of or within regulation of heart contraction [direct assay: PMID 16600288]
- Hrc acts causally upstream of or within calcium ion homeostasis [direct assay: PMID 16600288]
- Hrc has protein binding; occurs in cardiac muscle cell; occurs in sarcoplasmic reticulum [direct assay, physical interaction: PMID 17526652]
Other statements:
- Hrc (located in sarcoplasmic reticulum membrane) [direct assay: PMID 16600288]